A KEGG ortholog group

Reactions catalysed:
  Protein lysine + S-Adenosyl-L-methionine <=> Protein N6-methyl-L-lysine + S-Adenosyl-L-homocysteine (R03875)
  S-Adenosyl-L-methionine + Protein N6-methyl-L-lysine <=> S-Adenosyl-L-homocysteine + Protein N6,N6-dimethyl-L-lysine (R04866)
  S-Adenosyl-L-methionine + Protein N6,N6-dimethyl-L-lysine <=> S-Adenosyl-L-homocysteine + Protein N6,N6,N6-trimethyl-L-lysine (R04867)

Pathways:
  Lysine degradation (map00310)
  Metabolic pathways (map01100)
  Transcriptional misregulation in cancer (map05202)

Diseases:
  Multiple myeloma (H00010)
  4p deletion syndrome (H01773)

Functional classification:
  KEGG Orthology (KO) > Brite Hierarchies > Protein families: genetic information processing > Chromosome and associated proteins
  Enzymes > 2. Transferases > 2.1  Transferring one-carbon groups > 2.1.1  Methyltransferases > 2.1.1.357  [histone H3]-lysine36 N-dimethyltransferase
  Chromosome and associated proteins > Eukaryotic type > Histone modification proteins > HMTs (histone methyltransferases) > HKMTs (histone lysine methyltransferases)

The ortholog described above: [histone H3]-lysine36 N-dimethyltransferase NSD2
KEGG ortholog K11424
Symbol: WHSC1, MMSET, NSD2
EC: 2.1.1.357

Genes in model organisms:
  Homo sapiens (human): NSD2
  Mus musculus (house mouse): Nsd2
  Drosophila melanogaster (fruit fly): NSD
  Caenorhabditis elegans (nematode): mes-4
  Rattus norvegicus (rat): Nsd2
  Danio rerio (zebrafish): nsd2

Cross-references:
  GO: 0046975

References:
  Martinez-Garcia E et al. The MMSET histone methyl transferase switches global histone methylation and alters gene expression in t(4;14) multiple myeloma cells. Blood 117:211-20 (2011) doi:10.1182/blood-2010-07-298349
  Kim JY et al. Multiple-myeloma-related WHSC1/MMSET isoform RE-IIBP is a histone methyltransferase with transcriptional repression activity. Mol Cell Biol 28:2023-34 (2008) doi:10.1128/MCB.02130-07
